GRK3: pathway-derived functional interactions
Reactome functional interaction network. Organism: Homo sapiens.

GRK3 acts on [activation] F2R, TBXA2R.
GRK3 acts on [catalysis, same complex, shared input] ADRB2.
GRK3 acts on [catalysis] ADORA3, ADRA2B, ADRA2C, ADRB1, ADRB3, AVP, AVPR2, CHRM2, CHRM4, DRD2, DRD4, GRM2, GRM3, GRM4, GRM6, GRM7, GRM8, HRH2, HTR1A, HTR1B, HTR1D, HTR1E, HTR1F, HTR4, HTR5A, HTR6, HTR7, OPRD1, OPRK1, OPRL1, OPRM1, SNCA, SSTR1, SSTR2, SSTR3, SSTR4, SSTR5.
GRK3 is acted on by [catalysis] GNB1, GNB2, GNB3, GNB4, GNB5, GNG10, GNG11, GNG3, GNG4, GNG7, GNG8, GNGT2.